nuclear receptor co-repressor 2
KEGG ortholog K06065
Symbol: NCOR2, SMRT

## Pathways
* Notch signaling pathway (map04330)
* map04900 (map04900)
* Epstein-Barr virus infection (map05169)

## Functional classification
* KEGG Orthology (KO) > Brite Hierarchies > Protein families: genetic information processing > Chromosome and associated proteins
* Chromosome and associated proteins > Eukaryotic type > Histone modification proteins > HDAC complexes > SMART complex

## Genes in model organisms
* Homo sapiens (human): NCOR2
* Mus musculus (house mouse): Ncor2
* Rattus norvegicus (rat): Ncor2
* Danio rerio (zebrafish): ncor2

## References
* Zhang J et al. The N-CoR-HDAC3 nuclear receptor corepressor complex inhibits the JNK pathway through the integral subunit GPS2. Mol Cell 9:611-23 (2002) doi:10.1016/S1097-2765(02)00468-9
* Ordentlich P et al. Unique forms of human and mouse nuclear receptor corepressor SMRT. Proc Natl Acad Sci U S A 96:2639-44 (1999) doi:10.1073/pnas.96.6.2639
